Protein: IRF3 (interferon regulatory factor 3)
Organism: Homo sapiens
Source: PhosphoSitePlus regulatory sites
Protein type: DNA-binding; Transcription factor
UniProt: Q14653

Modified sites with a known effect (34):
- K39 ubiquitylation: TRFRIPWkHGLRQDA | domain IRF | function: protein degradation; molecular association, regulation | process: autophagy, induced; transcription, induced | protein binding: CALCOCO2 (induced) | other binding: DNA (induced) | note: GPR108 and Smurf1 mediated degradation requires NDP52;  NDP52-dependent autophagic degradation of phosphorylated IRF3;  GPR108 interacts with Smurf1, followed by the recruitment of IRF3 during viral infection | PMID 32075857; 37330913
- K70 sumoylation: AYVPGRDkPDLPTWK | domain IRF | function: protein stabilization; ubiquitination | note: deSUMOylation promotes ubiquitination and degradation at the same residues | PMID 22028379
- T75 phosphorylation: RDKPDLPtWKRNFRS | domain IRF | function: molecular association, regulation; protein conformation | process: transcription, inhibited | other binding: DNA (disrupted) | PMID 27125670
- K77 ubiquitylation: KPDLPTWkRNFRSAL | domain IRF | function: protein degradation; molecular association, regulation; ubiquitination | process: autophagy, induced | protein binding: CALCOCO2 (induced) | note: GPR108 and Smurf1 mediated degradation requires NDP52;  NDP52-dependent autophagic degradation of phosphorylated IRF3;  GPR108 interacts with Smurf1, followed by the recruitment of IRF3 during viral infection | PMID 29358709; 37330913
- S82 phosphorylation: TWKRNFRsALNRKEG | function: molecular association, regulation; intracellular localization | process: transcription, inhibited | other binding: DNA (disrupted) | PMID 35948267
- K87 sumoylation: FRSALNRkEGLRLAE | domain IRF | function: protein stabilization; ubiquitination | note: deSUMOylation promotes ubiquitination and degradation at the same residues | PMID 22028379
- K87 ubiquitylation: FRSALNRkEGLRLAE | domain IRF | function: protein degradation; molecular association, regulation | process: autophagy, induced | protein binding: CALCOCO2 (induced) | note: GPR108 and Smurf1 mediated degradation requires NDP52;  NDP52-dependent autophagic degradation of phosphorylated IRF3;  GPR108 interacts with Smurf1, followed by the recruitment of IRF3 during viral infection | PMID 37330913
- S97 phosphorylation: LRLAEDRsKDPHDPH | domain IRF | function: molecular association, regulation; intracellular localization | process: transcription, inhibited | protein binding: KPNA2 (disrupted) | PMID 32130408; 34804040; 35948267
- K98 ubiquitylation: RLAEDRSkDPHDPHK | domain IRF | process: transcription, induced | other binding: DNA (induced) | PMID 32075857
- K105 ubiquitylation: KDPHDPHkIYEFVNS | domain IRF | process: transcription, induced | other binding: DNA (induced) | PMID 32075857
- Y107 phosphorylation: PHDPHKIyEFVNSGV | domain IRF | function: molecular association, regulation; intracellular localization; phosphorylation | process: transcription, induced | protein binding: TBK1 (induced); IRF3 (induced) | note: primes phosphorylation at S386 and S396 | PMID 37871014
- S123 phosphorylation: DFSQPDTsPDTNGGG | function: molecular association, regulation | process: transcription, inhibited | protein binding: IRF7 (induced) | note: Formation of IRF3:IRF7 dimers | PMID 23685991; 24275658
- T135 phosphorylation: GGGSTSDtQEDILDE | function: protein stabilization; intracellular localization | PMID 11867762
- S173 phosphorylation: PCPQPLRsPSLDNPT | function: molecular association, regulation; phosphorylation | process: transcription, inhibited; transcription, altered | protein binding: IRF7 (induced) | note: Formation of IRF3:IRF7 dimers | PMID 19153595; 23685991; 24275658
- S175 phosphorylation: PQPLRSPsLDNPTPF | function: molecular association, regulation | process: transcription, inhibited | protein binding: IRF7 (induced) | note: Formation of IRF3:IRF7 dimers | PMID 24275658
- T180 phosphorylation: SPSLDNPtPFPNLGP | function: molecular association, regulation | process: transcription, inhibited | protein binding: IRF7 (induced) | note: Formation of IRF3:IRF7 dimers | PMID 23685991; 24275658
- S188 phosphorylation: PFPNLGPsENPLKRL | function: molecular association, regulation | process: transcription, inhibited | protein binding: IRF7 (induced) | note: Formation of IRF3:IRF7 dimers | PMID 24275658
- K193 ubiquitylation: GPSENPLkRLLVPGE | function: intracellular localization | process: apoptosis, induced | PMID 27178468
- T207 phosphorylation: EEWEFEVtAFYRGRQ | domain IRF-3 | function: intracellular localization | process: transcription, inhibited | PMID 35191555
- T253 phosphorylation: PDPGMSLtDRGVMSY | domain IRF-3 | function: molecular association, regulation; protein conformation | process: transcription, inhibited | other binding: DNA (disrupted) | PMID 27125670
- R285 dimethylation: GQWLWAQrLGHCHTY | function: molecular association, regulation | protein binding: TIRAP (induced); IRF3 (induced) | note: dimerization and enhanced its translocation to nucleus | PMID 34583098
- Y292 phosphorylation: RLGHCHTyWAVSEEL | domain IRF-3 | function: activity, induced | process: transcription, induced | note: IFN-beta expression | PMID 30842273
- K313 ubiquitylation: GPDGEVPkDKEGGVF | domain IRF-3 | function: protein degradation; ubiquitination; intracellular localization | process: autophagy, induced; apoptosis, induced | protein binding: CALCOCO2 (induced) | PMID 27178468; 32476569; 33513265; 37366613
- K315 ubiquitylation: DGEVPKDkEGGVFDL | domain IRF-3 | function: ubiquitination; intracellular localization | process: apoptosis, induced | PMID 27178468; 37650650
- S339 phosphorylation: FTEGSGRsPRYALWF | domain IRF-3 | function: protein degradation; molecular association, regulation | process: transcription, inhibited; transcription, altered | protein binding: IRF3 (induced); PIN1 (induced); CBP (induced) | PMID 16699525; 18272581; 35948267
- K366 monomethylation: TKRLVMVkVVPTCLR | domain IRF-3 | function: molecular association, regulation; phosphorylation | process: transcription, induced | protein binding: PPP1CC (disrupted) | note: induces antiviral innate immune response | PMID 29101251
- S385 phosphorylation: MARVGGAsSLENTVD | function: activity, induced; molecular association, regulation; intracellular localization; protein conformation; enzymatic activity, induced | process: transcription, induced; transcription, altered | protein binding: CBP (disrupted); IRF3 (induced); p300 (induced) | PMID 10920266; 14703513; 17526488; 18272581; 18440553; 31882361; 32878885; 35948267; 9463386
- S386 phosphorylation: ARVGGASsLENTVDL | function: activity, induced; molecular association, regulation; intracellular localization; protein conformation; enzymatic activity, induced; phosphorylation | process: apoptosis, inhibited; transcription, induced; signaling pathway regulation; transcription, altered | protein binding: TBK1 (induced); IRF3 (induced); p300 (induced); CBP (induced) | PMID 10920266; 14703513; 17526488; 18272581; 18440553; 20511230; 20604809; 31882361; 32571931; 32826280; 32878885; 34799452; 35879450; 35948267; 36603579; 37871014; 38301646; 9463386
- T390 phosphorylation: GASSLENtVDLHISN | function: molecular association, regulation; phosphorylation | protein binding: CBP (induced) | note: stimulates phosphorylation of S396 | PMID 20511230
- S396 phosphorylation: NTVDLHIsNSHPLSL | function: protein degradation; protein stabilization; molecular association, regulation; activity, inhibited; enzymatic activity, induced; activity, induced; intracellular localization; protein conformation | process: carcinogenesis, induced; autophagy, induced; apoptosis, induced; transcription, induced; signaling pathway regulation; transcription, altered | protein binding: CALCOCO2 (induced); IRF3 (induced); UBE3C (disrupted); CBP (induced) | other binding: DNA (induced) | PMID 12524442; 14703513; 18272581; 18440553; 19153595; 20511230; 23478265; 24371060; 25070846; 25636800; 27992402; 30842273; 32123095; 32268090; 32571931; 32826280; 32878885; 33208444; 33411856; 33850055; 33883226; 33990776; 34379517; 34619149; 34965427; 35879450; 35948267; 36113429; 36417850; 36538592; 37330913; 37788673; 37871014; 9566918
- S398 phosphorylation: VDLHISNsHPLSLTS | function: activity, induced; protein degradation; molecular association, regulation; intracellular localization | process: autophagy, induced; transcription, induced; transcription, altered | protein binding: CALCOCO2 (induced); IRF3 (induced); CBP (induced) | note: GPR108 and Smurf1 mediated degradation requires NDP52;  NDP52-dependent autophagic degradation of phosphorylated IRF3;  GPR108 interacts with Smurf1, followed by the recruitment of IRF3 during viral infection | PMID 14703513; 18272581; 19153595; 25070846; 27992402; 32878885; 35948267; 37330913; 9566918
- S402 phosphorylation: ISNSHPLsLTSDQYK | function: activity, induced; protein degradation; molecular association, regulation; intracellular localization | process: autophagy, induced; transcription, induced; transcription, altered | protein binding: CALCOCO2 (induced) | note: GPR108 and Smurf1 mediated degradation requires NDP52;  NDP52-dependent autophagic degradation of phosphorylated IRF3;  GPR108 interacts with Smurf1, followed by the recruitment of IRF3 during viral infection | PMID 18272581; 19153595; 25070846; 27992402; 32878885; 37330913; 9566918
- T404 phosphorylation: NSHPLSLtSDQYKAY | function: activity, induced; protein degradation; molecular association, regulation; intracellular localization; protein conformation; phosphorylation | process: autophagy, induced; transcription, induced; transcription, altered | protein binding: CALCOCO2 (induced); CBP (induced) | note: GPR108 and Smurf1 mediated degradation requires NDP52;  NDP52-dependent autophagic degradation of phosphorylated IRF3;  GPR108 interacts with Smurf1, followed by the recruitment of IRF3 during viral infection | PMID 17526488; 18272581; 19153595; 25070846; 27992402; 32878885; 37330913; 9566918
- S405 phosphorylation: SHPLSLTsDQYKAYL | function: activity, induced; protein degradation; molecular association, regulation; intracellular localization; protein conformation; phosphorylation | process: autophagy, induced; transcription, induced; transcription, altered | protein binding: CALCOCO2 (induced); CBP (induced) | note: GPR108 and Smurf1 mediated degradation requires NDP52;  NDP52-dependent autophagic degradation of phosphorylated IRF3;  GPR108 interacts with Smurf1, followed by the recruitment of IRF3 during viral infection | PMID 17526488; 18272581; 19153595; 25070846; 27992402; 32878885; 37330913; 9566918
